Organism: Homo sapiens
Modification: phosphorylation

Substrates and sites (the sources may list a subunit or partner of the modifying enzyme):
[this protein]: Tyr596 [HPRD, KEA, PhosphoSite, SIGNOR, phosphoELM; PMID 11136979, 8622893]; Tyr602 [HPRD, KEA, PhosphoSite, RLIMS-P, SIGNOR, phosphoELM; PMID 11136979, 8622893]; Tyr779 [PhosphoSite]; Tyr928 [KEA; PMID 14742708]

Enzyme: EPHA4
Protein name: Ephrin type-A receptor 4